An enzyme

[Reaction]
ATP + [isocitrate dehydrogenase (NADP+)] = ADP + [isocitrate dehydrogenase (NADP+)] phosphate

[Reactions in KEGG]
ATP + [Isocitrate dehydrogenase (NADP+)] <=> ADP + [Isocitrate dehydrogenase (NADP+)] phosphate (R04401)

[Substrates]
ATP; [isocitrate dehydrogenase (NADP+)]

[Products]
ADP; [isocitrate dehydrogenase (NADP+)] phosphate

The enzyme described above: [isocitrate dehydrogenase (NADP+)] kinase
EC 2.7.11.5
Class: Transferases > Transferring phosphorus-containing groups > Protein-serine/threonine kinases
Systematic name: ATP:[isocitrate dehydrogenase (NADP+)] phosphotransferase
Also called: [isocitrate dehydrogenase (NADP+)] kinase; ICDH kinase/phosphatase; IDH kinase; IDH kinase/phosphatase; IDH-K/P; IDHK/P; isocitrate dehydrogenase kinase (phosphorylating); isocitrate dehydrogenase kinase/phosphatase; STK3

[Comment]
The enzyme has no activating compound but is specific for its substrate. Phosphorylates and inactivates EC 1.1.1.42, isocitrate dehydrogenase (NADP+).

[Orthologs]
isocitrate dehydrogenase kinase/phosphatase (aceK, K00906): E. coli aceK

[History]
EC 2.7.11.5 created 1986 as EC 2.7.1.116, transferred 2005 to EC 2.7.11.5

[References]
Wang JY and Koshland DE Jr. The reversible phosphorylation of isocitrate dehydrogenase of Salmonella typhimurium. Arch Biochem Biophys 218:59-67 (1982) PMID:6756316
Miller SP et al. Isocitrate dehydrogenase kinase/phosphatase. Kinetic characteristics of the wild-type and two mutant proteins. J Biol Chem 271:19124-8 (1996) PMID:8702587
Singh SK et al. Crystal structure of Bacillus subtilis isocitrate dehydrogenase at 1.55 A. Insights into the nature of substrate specificity exhibited by Escherichia coli isocitrate dehydrogenase kinase/phosphatase. J Biol Chem 276:26154-63 (2001) PMID:11290745
Oudot C et al. The "catalytic" triad of isocitrate dehydrogenase kinase/phosphatase from E. coli and its relationship with that found in eukaryotic protein kinases. Biochemistry 40:3047-55 (2001) PMID:11258918
